Loss of alveolar capillary membrane integrity leads to Decrease, Lung function
Key event relationship 2372, AOP-Wiki
Upstream event: Loss of alveolar capillary membrane integrity
Downstream event: Decrease, Lung function

Part of:
- Lung surfactant function inhibition leading to decreased lung function (AOP 302)